retinylamine
Bos taurus, Comparative Toxicogenomics Database, MeSH C009167

Retinylamine results in decreased activity of protein:
- RPE65 (PMID 18195010)

Interactions in context:
- retinylamine analog inhibits the reaction [GNAT1 protein results in increased phosphorylation of RHO protein mutant form] (PMID 9391065)
- retinylamine analog binds to and results in decreased activity of RHO protein (PMID 9391065)
- retinylamine analog binds to and results in decreased activity of RHO protein mutant form (PMID 9391065)
